OSTCP1 (Homo sapiens): relations recorded in Comparative Toxicogenomics Database

OSTCP1 is affected by atrazine [PMID 22378314]; benzo[a]pyrene [PMID 27901495]; bisphenol A [PMID 29275510, 31601247]; cisplatin [PMID 27392435]; copper(II) sulfate [PMID 19549813]; sodium arsenite [PMID 25879800]; tunicamycin [PMID 29453283]; valproic acid [PMID 25979313].